One subsystem of Recon3D, a genome-scale metabolic model of Homo sapiens: 21 reactions and 21 genes.

1. Dihydoorotic acid dehydrogenase (quinone10)
   (S)-Dihydroorotate [cytosol] + Ubiquinone-10 [mitochondria] → Orotate [cytosol] + Ubiquinol-10 [mitochondria]
   Genes: DHODH

2. Orotate phosphoribosyltransferase, EC 2.4.2.10
   Orotidine 5'-phosphate + Diphosphate ⇌ Orotate + 5-Phospho-alpha-D-ribose 1-diphosphate  (cytosol)
   Genes: UMPS

3. Uracil phosphoribosyltransferase, EC 2.4.2.9
   5-Phospho-alpha-D-ribose 1-diphosphate + Uracil → Diphosphate + UMP  (cytosol)
   Genes: UPRT

4. DTMP Kinase
   DATP + DTMP ⇌ DADP + DTDP  (mitochondria)

5. Nucleoside-Diphosphate Kinase
   DATP + DTDP ⇌ DADP + DTTP  (mitochondria)
   Genes: NME4

6. Nucleoside-Diphosphate Kinase
   DATP + DTDP ⇌ DADP + DTTP  (cytosol)

7. RE2954
   DTDP + H+ + Phosphoenolpyruvate ⇌ DTTP + Pyruvate  (cytosol)
   Genes: PKM

8. Ribonucleoside-Diphosphate Reductase
   Reduced thioredoxin + UTP ⇌ DUTP + H2O + Oxidized thioredoxin  (nucleus)
   Genes: RRM2B

9. Thymidine Kinase
   DGTP + Deoxyuridine ⇌ DGDP + DUMP + H+  (mitochondria)
   Genes: TK2

10. DTMP kinase in mitochondria, EC 2.7.4.13, 2.7.4.12, 2.7.4.9
   ATP + DTMP → ADP + DTDP  (mitochondria)
   Genes: DTYMK

11. CTP synthase (glutamine), EC 6.3.4.2
   ATP + L-Glutamine + H2O + UTP → ADP + CTP + L-Glutamate + 2 H+ + Phosphate  (cytosol)
   Genes: CTPS1 or CTPS2

12. Dihydroorotase, EC 3.5.2.3
   (S)-Dihydroorotate + H2O ⇌ N-Carbamoyl-L-aspartate + H+  (cytosol)
   Genes: CAD

13. Aspartate carbamoyltransferase, EC 2.1.3.2
   L-Aspartate + Carbamoyl phosphate ⇌ N-Carbamoyl-L-aspartate + H+ + Phosphate  (cytosol)
   Genes: CAD

14. Orotidine-5'-phosphate decarboxylase, EC 4.1.1.23
   H+ + Orotidine 5'-phosphate → CO2 + UMP  (cytosol)
   Genes: UMPS

15. DCTP deaminase, EC 3.5.4.13
   DCTP + H2O + H+ → DUTP + Ammonium  (cytosol)

16. Nucleoside-Diphosphate Kinase
   DATP + DTDP ⇌ DADP + DTTP  (nucleus)
   Genes: NME1 or NME2

17. Thymidine Kinase
   DGTP + Deoxyuridine ⇌ DGDP + DUMP + H+  (cytosol)

18. Uridine kinase (ITP:Uridine), EC 2.7.1.48
   ITP + Uridine → H+ + IDP + UMP  (cytosol)

19. Carbamoyl-phosphate synthase (glutamine-hydrolysing), EC 6.3.5.5
   2 ATP + L-Glutamine + H2O + Bicarbonate → 2 ADP + Carbamoyl phosphate + L-Glutamate + 2 H+ + Phosphate  (cytosol)
   Genes: CAD

20. Cytidine kinase (GTP), EC 2.7.1.48, 2.7.1.213
   Cytidine + GTP → CMP + GDP + H+  (cytosol)
   Genes: FAM20B or FN3KRP or NOL9 or FN3K or FGGY

21. Uridine kinase  ATPUridine, EC 2.7.1.48, 2.7.1.213
   ATP + Uridine → ADP + H+ + UMP  (cytosol)
   Genes: UCK2 or UCK1 or UCKL1

Genes: DHODH, NME4, RRM2B, TK2, PKM, DTYMK, CTPS1, CTPS2, CAD, UMPS, UPRT, NME1, NME2, FAM20B, FN3KRP, NOL9, FN3K, FGGY, UCK2, UCK1, UCKL1

Subsystem: Pyrimidine synthesis